Organism: Borrelia hermsii (strain HS1 / DAH)

Sub-pathway: (S)-lactate from pyruvate
Step 1 of 1: L-lactate dehydrogenase, gene ldh (BH0087), UniProt B2S1S1, EC 1.1.1.27
  (S)-lactate + NAD(+) = pyruvate + NADH + H(+) [RHEA:23444]
  Regulation: Allosterically activated by fructose 1,6-bisphosphate (FBP).
  Location: Cytoplasm
  Evidence for the pathway: by sequence model

Pathway: pyruvate fermentation to lactate (fermentation) in Borrelia hermsii (strain HS1 / DAH).
